# hsa-miR-1911-3p

Organism: Homo sapiens
Source: miRTarBase
Content: experimentally tested microRNA to target interactions; genes are those of the organism named

Weak evidence from HITS-CLIP, PMID 19536157 (7):
PALM SEPTIN4 EPHA4 ATP1A1 TRIM67 ZNF470 TEDC1

Weak evidence from HITS-CLIP, PMID 23313552 (5):
CAV1 DBT POLR1E QDPR SF3B3

Weak evidence from HITS-CLIP, PMID 23824327 (14):
- CACNG8 (calcium voltage-gated channel auxiliary subunit gamma 8)
- CLN8 (CLN8 transmembrane ER and ERGIC protein)
- CTDSPL (CTD small phosphatase like)
- DNAH17 (dynein axonemal heavy chain 17)
- LINC02907 (long independently transcribed non-coding RNA 2907)
- MMAB (metabolism of cobalamin associated B)
- MOCOS (molybdenum cofactor sulfurase)
- RHCG (Rh family C glycoprotein)
- SAMD4A (sterile alpha motif domain containing 4A)
- TMEM105 (TMEM105 long non-coding RNA)
- TMEM156 (transmembrane protein 156)
- TMEM250 (transmembrane protein 250)
- TRAFD1 (TRAF-type zinc finger domain containing 1)
- ZNF106 (zinc finger protein 106)

Weak evidence from HITS-CLIP, PMID 27418678 (2):
- REEP5 (receptor accessory protein 5)
- ZNF417 (zinc finger protein 417)

Weak evidence from PAR-CLIP, PMID 20371350 (2):
- HMGB1 (high mobility group box 1)
- PCYT2 (phosphate cytidylyltransferase 2, ethanolamine)

Weak evidence from PAR-CLIP, PMID 21572407 (1):
- SZRD1 (SUZ RNA binding domain containing 1)

Weak evidence from PAR-CLIP, PMID 22012620 (8):
- DDTL (D-dopachrome tautomerase like)
- GPR26 (G protein-coupled receptor 26)
- HAUS3 (HAUS augmin like complex subunit 3)
- LRATD2 (LRAT domain containing 2)
- SLC66A2 (solute carrier family 66 member 2)
- SMPDL3B (sphingomyelin phosphodiesterase acid like 3B)
- SOD2 (superoxide dismutase 2)
- TAF1D (TATA-box binding protein associated factor, RNA polymerase I subunit D)

Weak evidence from PAR-CLIP, PMID 22100165 (1):
PLEKHG4B

Weak evidence from PAR-CLIP, PMID 22291592 (1):
TMEM237

Weak evidence from PAR-CLIP, PMID 23446348 (10):
COQ10B EMP1 GPX1 METRNL SBNO1 SHISA9 TLE3 TLK2 VSIG2 ZFR2

Weak evidence from PAR-CLIP, PMID 23592263 (12):
- PDE4A (phosphodiesterase 4A)
- ALG9 (ALG9 alpha-1,2-mannosyltransferase)
- TSPAN1 (tetraspanin 1)
- KCNH1 (potassium voltage-gated channel subfamily H member 1)
- KDM5B (lysine demethylase 5B)
- RNF111 (ring finger protein 111)
- RPH3AL (rabphilin 3A like (without C2 domains))
- PRRC2B (proline rich coiled-coil 2B)
- BAZ2A (bromodomain adjacent to zinc finger domain 2A)
- CCDC9B (coiled-coil domain containing 9B)
- C1QTNF6 (C1q and TNF related 6)
- HIRIP3 (HIRA interacting protein 3)

Weak evidence from PAR-CLIP, PMID 26701625 (11):
GAN PPP1R14B APOBEC3C NUMA1 NCAN GTF3C1 PTPA CDKN1A BCL9L SCGB2A2 PHC2

Weak evidence from PAR-CLIP, PMID 27292025 (1):
MICAL2
